Stpg4 (MGI:MGI:1922717)
Organism: Mus musculus
Type: Gene Ontology causal activity model

Annotated activities:
- Stpg4 has histone binding [PMID 23560077]
- Stpg4 acts causally upstream of or within pyrimidine-containing compound catabolic process (occurs in zygote; primary input 5-methylcytosine) [PMID 23560077]
Other statements:
- Stpg4 (located in cytoplasm (part of ovary; part of primary oocyte)) [PMID 16571911]
- Stpg4 (located in cytoplasm (part of ovary; part of secondary oocyte)) [PMID 16571911]
- Stpg4 (located in female pronucleus) [PMID 16571911]
- Stpg4 (located in germinal vesicle (part of primary oocyte; part of ovary)) [PMID 16571911]
- Stpg4 (located in male pronucleus) [PMID 16571911]
- Stpg4 (located in nucleus (part of primary spermatocyte; part of testis)) [PMID 16571911]
- Stpg4 (located in nucleus (part of secondary oocyte; part of ovary)) [PMID 16571911]
- Stpg4 (located in nucleus (part of testis; part of spermatid)) [PMID 16571911]